MNXR122819: RXN-9442.c

Reaction: (1S,4R)-menthone + H(+) + O2 + NADPH = (4S,7R)-7-isopropyl-4-methyloxepan-2-one + NADP(+) + H2O
Mass and charge balanced.
Compounds:
- (1S,4R)-menthone (MNXM13422; chebi:31), C10H18O, charge 0, SMILES CC(C)[C@H]1CC[C@H](C)CC1=O
- H(+) (MNXM1; mnx:PROTON), H, charge 1, SMILES [H+]
- O2 (MNXM735438; chebi:15379), O2, charge 0, SMILES O=O
- NADPH (MNXM738702; chebi:57783), C21H26N7O17P3, charge -4, SMILES NC(=O)C1=CN([C@@H]2O[C@H](COP(=O)([O-])OP(=O)([O-])OC[C@H]3O[C@@H](N4C=NC5=C4N=CN=C5N)[C@H](OP(=O)([O-])[O-])[C@@H]3O)[C@@H](O)[C@H]2O)C=CC1
- (4S,7R)-7-isopropyl-4-methyloxepan-2-one (MNXM13580; chebi:138383), C10H18O2, charge 0, SMILES CC(C)[C@H]1CC[C@H](C)CC(=O)O1
- NADP(+) (MNXM5; chebi:58349), C21H25N7O17P3, charge -3, SMILES NC(=O)C1=CC=C[N+]([C@@H]2O[C@H](COP(=O)([O-])OP(=O)([O-])OC[C@H]3O[C@@H](N4C=NC5=C4N=CN=C5N)[C@H](OP(=O)([O-])[O-])[C@@H]3O)[C@@H](O)[C@H]2O)=C1
- H2O (WATER; mnx:WATER), H2O, charge 0, SMILES [H]O[H]
EC numbers: 1.14.13.105 (monocyclic monoterpene ketone monooxygenase)

The same reaction in each source database:
- MetaCyc RXN-9442: (+)-menthone + NADPH + H+ + dioxygen => (4S,7R)-7-isopropyl-4-methyloxepan-2-one + NADP+ + H2O
- Rhea 54872: (1S,4R)-menthone + NADPH + O2 + H(+) = (4S,7R)-7-isopropyl-4-methyloxepan-2-one + NADP(+) + H2O
- ModelSEED rxn25572 (RXN-9442.c): NADPH + O2 + H+ + (+)-Menthone = H2O + NADP + (4S,7R)-7-isopropyl-4-methyloxepan-2-one
